Organism: Desulfosudis oleivorans (strain DSM 6200 / JCM 39069 / Hxd3) (Desulfococcus oleovorans)

Sub-pathway: (S)-dihydroorotate from bicarbonate
Step 2 of 3: Aspartate carbamoyltransferase catalytic subunit, gene pyrB (Dole_0514), UniProt A8ZU12, EC 2.1.3.2
  carbamoyl phosphate + L-aspartate = N-carbamoyl-L-aspartate + phosphate + H(+) [RHEA:20013]
  Function: Catalyzes the condensation of carbamoyl phosphate and aspartate to form carbamoyl aspartate and inorganic phosphate, the committed step in the de novo pyrimidine nucleotide biosynthesis pathway.
  Evidence for the pathway: by sequence model

Sub-pathway: UMP from orotate
Step 2 of 2: Orotidine 5'-phosphate decarboxylase, gene pyrF (Dole_2568), UniProt A8ZWP0, EC 4.1.1.23
  orotidine 5'-phosphate + H(+) = UMP + CO2 [RHEA:11596]
  Function: Catalyzes the decarboxylation of orotidine 5'-monophosphate (OMP) to uridine 5'-monophosphate (UMP).
  Evidence for the pathway: by sequence model

Pathway: UMP biosynthesis via de novo pathway (pyrimidine metabolism) in Desulfosudis oleivorans (strain DSM 6200 / JCM 39069 / Hxd3) (Desulfococcus oleovorans).
